MTHFS (Homo sapiens): relations recorded in HumanCyc
These relations were computed from reaction records, so a cited paper may support only one of the underlying steps.

MTHFS catalyses a step that precedes the step catalysed by MTHFD1 [PMID 1881876, 2786332, 3053686, 3801490, 3871768, 8522195 and 1 more].